Pathway figure: Differential functions of different isoforms of NKp30 and NKp44
Paper: Regulation of the Functions of Natural Cytotoxicity Receptors by Interactions with Diverse Ligands and Alterations in Splice Variant Expression. Tatiana Pazina, et al. Front Immunol. 2017;8:369. PMC5371597, Figure 2
Possible Homo sapiens genes, matched automatically to the figure's text: MAPK14, TRA, TNF, TRD, MAPK11, NCR2, MAPK13, MAPK12, TYROBP, IL10, TRB, TRG, NCR3, PCNA

Caption: Differential functions of different isoforms of NKp30 and NKp44. Immunostimulatory NKp30a and NKp30b isoforms interaction with ligands on tumor target cells or immature DCs (iDCs) to stimulate degranulation responses and interferon (IFN)-γ production. Inhibitory NKp30c isoform instead produces inhibitory cytokine IL-10 upon engagement. NKp30c is also less tightly associated with TCR-ζ and triggers stronger activation of p38 MAP kinase. The NKp44-1 isoform contains a cytoplasmic ITIM that can transduce inhibitory signals when engaged with proliferating cell nuclear antigen (PCNA) ligand on target cell surface (pathway “A”), leading to decreased cytotoxicity and IFN-γ production. In contrast, all three NKp44 isoforms can engage with NKp44L to transduce activation signaling through DAP12 (pathway “B” for NKp44-1) that triggers cytotoxicity and IFN-γ production.
